RALGAPA1P1 (Homo sapiens): relations recorded in Comparative Toxicogenomics Database

RALGAPA1P1 is affected by leflunomide [PMID 28988120].